One subsystem of Published model T_Maritima, a genome-scale metabolic model of Thermotoga maritima MSB8: 5 reactions and 5 genes.
The model file names no subsystems; reactions are grouped by the subsystem or pathway that their identifiers have in BiGG, VMH, KEGG or MetaCyc, so a group may be only a fragment of its pathway.

- ATP + L-Lysine + UDP-N-acetylmuramoyl-L-alanyl-D-glutamate → ADP + H+ + Phosphate + UDP-N-acetylmuramoyl-L-alanyl-gamma-D-glutamyl-L-lysine in the cytoplasm. UDP-N-acetylmuramoyl-L-alanyl-D-glutamyl-L-lysine synthetase (gamma-glutamate) (EC 6.3.2.7), encoded by TM_0237.
- D-Alanyl-D-alanine + ATP + UDP-N-acetylmuramoyl-L-alanyl-gamma-D-glutamyl-L-lysine → ADP + Phosphate + UDP-N-acetylmuramoyl-L-alanyl-gamma-D-glutamyl-L-lysyl-D-alanyl-D-alanine in the cytoplasm. UDP-N-acetylmuramoyl-L-alanyl-D-glutamyl-L-lysyl-D-alanyl-D-alanine synthetase (gamma-glutamate) (EC 6.3.2.10), encoded by TM_0236.
- UDP-N-acetylmuramoyl-L-alanyl-gamma-D-glutamyl-L-lysyl-D-alanyl-D-alanine + Undecaprenyl phosphate → Undecaprenyl-diphospho-N-acetylmuramoyl-L-alanyl-gamma-D-glutamyl-L-lysyl-D-alanyl-D-alanine + UMP in the cytoplasm. phospho-N-acetylmuramoyl-pentapeptide-transferase (gamma-glutamate) (EC 2.7.8.13), encoded by TM_0235.
- Undecaprenyl-diphospho-N-acetylmuramoyl-L-alanyl-gamma-D-glutamyl-L-lysyl-D-alanyl-D-alanine + UDP-N-acetyl-D-glucosamine → H+ + Undecaprenyl-diphospho-N-acetylmuramoyl-(N-acetylglucosamine)-L-alanyl-gamma-D-glutamyl-L-lysyl-D-alanyl-D-alanine + UDP in the cytoplasm. UDP-N-acetylglucosamine-N-acetylmuramyl-(pentapeptide)pyrophosphoryl-undecaprenol N-acetylglucosamine transferase (EC 2.4.1.227), encoded by TM_0232.
- ATP + Ammonium + Undecaprenyl-diphospho-N-acetylmuramoyl-(N-acetylglucosamine)-L-alanyl-gamma-D-glutamyl-L-lysyl-D-alanyl-D-alanine → ADP + H+ + Phosphate + Undecaprenyl-diphospho-N-acetylmuramoyl-(N-acetylglucosamine)-L-alanyl-D-isoglutaminyl-L-lysyl-D-alanyl-D-alanine in the cytoplasm. glutamine synthetase (uaaGgla) (EC 6.3.1.2, 6.3.5.-), encoded by TM_0943.

Subsystem: Peptidoglycan Metabolism